Pathway figure: Utilizing the Hippo pathway as a therapeutic target for combating endocrine-resistant breast cancer
Paper: Utilizing the Hippo pathway as a therapeutic target for combating endocrine-resistant breast cancer. Jing Chen, et al. Cancer Cell Int. 2021;21:306. PMC8194146, F3
Text mining of the figure suggests these Homo sapiens genes: YAP1, FOXM1, MST1, LATS1, LATS2

Caption: Preliminary illustration of non-canonical roles between the Hippo pathway and ER signaling in breast cancer. Feedback was formed between YAP/TAZ and ER. YAP and TEAD function as co-regulators of ER signaling to facilitate gene transcription of ER signaling genes
